1,2,3,4-Tetrachlorobenzene (cpd19502) in ModelSEED biochemistry

formula C6H2Cl4, charge 0, mass 214.0; SMILES Clc1ccc(Cl)c(Cl)c1Cl; InChIKey GBDZXPJXOMHESU-UHFFFAOYSA-N

KEGG C18236

Consumed in:
- NADH + O2 + H+ + 1,2,3,4-Tetrachlorobenzene => NAD + cis-Chlorobenzene dihydrodiol (rxn15992, EC 1.14.12.-)
- NADPH + O2 + H+ + 1,2,3,4-Tetrachlorobenzene => NADP + cis-Chlorobenzene dihydrodiol (rxn15993, EC 1.14.12.-)